Automatic matches of the figure's words to Homo sapiens gene names (unchecked): CGAS, IRF3, TBK1

Caption: Tumor-promoting mechanism of cGAS-STING pathway. DNA damage induces chronic inflammatory signaling through sustained activation of NF-κB downstream of the cGAS-STING signaling pathway, facilitating epithelial-to-mesenchymal transition and leading to increased migration and invasion of cancer cells. Expression of STING in tumors promotes immunosuppressive cells such as Treg and MDSC to infiltrate into tumor sites, and upregulation of IDO expression promotes immune escape of tumors in the body, creating an immunosuppressive tumor microenvironment. In addition, the second messenger, cGAMP can be transferred through the cancer-astrocyte gap junction to activate STING protein in astrocytes, thus triggering TBK1 and IRF3 activation as well as IFNα and TNFα production to promote tumor brain metastasis. Created with BioRender.com.
Paper: The cGAS/STING Pathway: A Novel Target for Cancer Therapy. Yu Gan, et al. Front Immunol. 2021;12:795401. PMC8761794, F3
Pathway figure: CGAS/STING Pathway: A Novel Target for Cancer Therapy
